# D-alanine:2-oxo acid aminotransferase
KEGG reaction R01344

Equation:
D-Amino acid + Pyruvate <=> 2-Oxo acid + D-Alanine

Compounds:
- Pyruvate (C00022, C3H4O3)
- D-Alanine (C00133, C3H7NO2)
- 2-Oxo acid (C00161, C2HO3R)
- D-Amino acid (C00405, C2H4NO2R)

Substrate-product pairs:
- Pyruvate / D-Alanine (RC00008)
- 2-Oxo acid / D-Amino acid (RC00025)

Pathways:
- D-Amino acid metabolism (map00470)
- Metabolic pathways (map01100)

Enzymes:
- D-amino-acid transaminase (EC 2.6.1.21)

Orthologs:
- D-alanine transaminase (dat, K00824)
